Organism: Homo sapiens

Regulation collected from pathway and interaction resources:
- FOXP3 (Forkhead box protein P3) regulates transcription of [this gene product] [HTRIdb; PMID 20554955]
- Binding partners, no direction known: INTS8 [HINT, IntAct; PMID 33243860, 33548203, 33961781, 34762484, 36869814, 38570683]

Intercellular roles and location: intracellular, transmembrane

Target: INTS5
Identifier: Q6P9B9
Protein name: Integrator complex subunit 5